A compound

## Properties
  Formula: C9H9NO6
  Exact mass: 227.0430
  Mol weight: 227.17

## Reactions
  this compound + NADH + H+ <=> 4-(L-Alanin-3-yl)-2-hydroxy-cis,cis-muconate 6-semialdehyde + NAD+ (R04598, EC 1.13.11.29)
  this compound + NADPH + H+ <=> 4-(L-Alanin-3-yl)-2-hydroxy-cis,cis-muconate 6-semialdehyde + NADP+ (R04599, EC 1.13.11.29)

## Pathways
  Tyrosine metabolism (map00350)

## Classification
  Natural toxins > Fungal toxins > Mushroom toxins > Others

This compound is Stizolobate.
KEGG compound C06047
Also called: Stizolobic acid

## Cross-references
  CAS: 15911-87-2
  PubChem: 8318
  ChEBI: 177665 9274
  NIKKAJI: J13.952A
